DNAH2 (Homo sapiens): relations recorded in Comparative Toxicogenomics Database
This database curates links between chemicals and genes. Its gene-to-gene pairs are inferred by rule, often only because both genes are linked to the same chemical, so the cited papers may not show a direct effect.

DNAH2 has its expression controlled by INS [PMID 28628672].
DNAH2 has its state changed by CXCL8 [PMID 25435355, 28238931]; HSPA1A [PMID 25435355, 31730894].
DNAH2 is affected by 3-isobutyl-1-methyl-7H-xanthine [PMID 28628672]; 5-fluorouracil [PMID 24737281]; Aflatoxin B2 alpha [PMID 30157460]; CGP 52608 [PMID 28238834]; aflatoxin B1 [PMID 30157460]; aristolochic acid A [PMID 33212167]; benzo[a]pyrene [PMID 25435355, 27901495, 30157460]; benzo[e]pyrene [PMID 30157460]; bisphenol A [PMID 28628672]; cytarabine [PMID 21198554]; dexamethasone [PMID 28628672]; indometacin [PMID 28628672]; methapyrilene [PMID 30157460]; triclosan [PMID 30510588]; valproic acid [PMID 25979313, 29154799].
DNAH2 is in a complex with RORA.